A drug

[Properties]
- Formula: C9H13NO2
- Exact mass: 167.0946
- Mol weight: 167.20

[Efficacy]
- Vasoconstrictor, alpha1-Adrenergic receptor agonist

[Targets]
- ADRA1

[Pathways of the targets]
- Calcium signaling pathway (hsa04020)
- Neuroactive ligand-receptor interaction (hsa04080)
- Adrenergic signaling in cardiomyocytes (hsa04261)
- Vascular smooth muscle contraction (hsa04270)

[Class]
- Cardiovascular agent
- DG01703  Cardiotonic
- DG01702  Phenethylamine cardiotonic
- DG01456  Adrenergic receptor agonist
- DG01450  alpha-Adrenergic receptor agonist
- DG01448  alpha1-Adrenergic receptor agonist

The drug described above: Phenylephrine (INN)
KEGG drug D08365
Also called: Phenylephrine Minims (TN)

[Classification]
- Anatomical Therapeutic Chemical (ATC) classification > C CARDIOVASCULAR SYSTEM > C01 CARDIAC THERAPY > C01C CARDIAC STIMULANTS EXCL. CARDIAC GLYCOSIDES > C01CA Adrenergic and dopaminergic agents > C01CA06 Phenylephrine
- Anatomical Therapeutic Chemical (ATC) classification > C CARDIOVASCULAR SYSTEM > C05 VASOPROTECTIVES > C05A AGENTS FOR TREATMENT OF HEMORRHOIDS AND ANAL FISSURES FOR TOPICAL USE > C05AX Other agents for treatment of hemorrhoids and anal fissures for topical use > C05AX06 Phenylephrine
- Anatomical Therapeutic Chemical (ATC) classification > R RESPIRATORY SYSTEM > R01 NASAL PREPARATIONS > R01A DECONGESTANTS AND OTHER NASAL PREPARATIONS FOR TOPICAL USE > R01AA Sympathomimetics, plain > R01AA04 Phenylephrine
- Anatomical Therapeutic Chemical (ATC) classification > R RESPIRATORY SYSTEM > R01 NASAL PREPARATIONS > R01A DECONGESTANTS AND OTHER NASAL PREPARATIONS FOR TOPICAL USE > R01AB Sympathomimetics, combinations excl. corticosteroids > R01AB01 Phenylephrine
- Anatomical Therapeutic Chemical (ATC) classification > R RESPIRATORY SYSTEM > R01 NASAL PREPARATIONS > R01B NASAL DECONGESTANTS FOR SYSTEMIC USE > R01BA Sympathomimetics > R01BA03 Phenylephrine
- Anatomical Therapeutic Chemical (ATC) classification > S SENSORY ORGANS > S01 OPHTHALMOLOGICALS > S01F MYDRIATICS AND CYCLOPLEGICS > S01FB Sympathomimetics excl. antiglaucoma preparations > S01FB01 Phenylephrine
- Anatomical Therapeutic Chemical (ATC) classification > S SENSORY ORGANS > S01 OPHTHALMOLOGICALS > S01G DECONGESTANTS AND ANTIALLERGICS > S01GA Sympathomimetics used as decongestants > S01GA05 Phenylephrine
- Risk category of Japanese OTC drugs > Second-class OTC drugs > Inorganic and organic chemicals > Phenylephrine
- Drug groups > Cardiovascular agent > DG01703  Cardiotonic > DG01702  Phenethylamine cardiotonic > DG00215  Phenylephrine
- Drug groups > Cardiovascular agent > DG01456  Adrenergic receptor agonist > DG01450  alpha-Adrenergic receptor agonist > DG01448  alpha1-Adrenergic receptor agonist > DG00215  Phenylephrine
- Target-based classification of drugs > G Protein-coupled receptors > Rhodopsin family > Adrenaline > ADRA1

[Comment]
- Phenethylamine derivative
- Same as: C07441
- ATC code: C01CA06 C05AX06 R01AA04 R01AB01 R01BA03 S01FB01 S01GA05
- Chemical structure group: DG00215
- Product (DG00215): D00511<JP/US>
- Product (mixture): D10837<US> D11853<US>

[Cross-references]
- CAS: 59-42-7
- PubChem: 96025051
- ChEBI: 8093
- LigandBox: D08365
- J-GLOBAL: J8.601K
